Reaction catalysed:
- [eIF5A protein]-deoxyhypusine + AH2 + O2 = [eIF5A protein]-hypusine + A + H2O
Rhea reactions: [eIF5A protein]-deoxyhypusine + AH2 + O2 = [eIF5A protein]-hypusine + A + H2O (RHEA:14101)
Cofactors recorded on its proteins: Fe(2+) (40)
Pathways recorded on its proteins:
- Protein modification; eIF5A hypusination (40)

Swiss-Prot proteins (40 in 39 organisms):
- Arabidopsis thaliana (Mouse-ear cress): At3g58180 (Q94JW0)
- Aspergillus clavatus (strain ATCC 1007 / CBS 513.65 / DSM 816 / NCTC 3887 / NRRL 1 / QM 1276 / 107): lia1 (A1CED0)
- Aspergillus fischeri (strain ATCC 1020 / DSM 3700 / CBS 544.65 / FGSC A1164 / JCM 1740 / NRRL 181 / WB 181) (Neosartorya fischeri): lia1 (A1DFW7)
- Aspergillus fumigatus (strain ATCC MYA-4609 / CBS 101355 / FGSC A1100 / Af293) (Neosartorya fumigata): lia1 (Q4WHG5)
- Aspergillus nidulans (strain FGSC A4 / ATCC 38163 / CBS 112.46 / NRRL 194 / M139) (Emericella nidulans): lia1 (Q5AW32)
- Aspergillus niger (strain ATCC MYA-4892 / CBS 513.88 / FGSC A1513): lia1 (A2QXL3)
- Aspergillus oryzae (strain ATCC 42149 / RIB 40) (Yellow koji mold): lia1 (Q2UMQ8)
- Bos taurus (Bovine): DOHH (Q0VC53)
- Caenorhabditis elegans: dohh-1 (Q17949)
- Candida albicans (strain SC5314 / ATCC MYA-2876) (Yeast): LIA1 (Q59Z14)
- Candida glabrata (strain ATCC 2001 / BCRC 20586 / JCM 3761 / NBRC 0622 / NRRL Y-65 / CBS 138) (Yeast) (Nakaseomyces glabratus): LIA1 (Q6FUV3)
- Chaetomium globosum (strain ATCC 6205 / CBS 148.51 / DSM 1962 / NBRC 6347 / NRRL 1970) (Soil fungus): LIA1 (Q2H0C0)
- Coccidioides immitis (strain RS) (Valley fever fungus): LIA1 (Q1E9L2)
- Cryptococcus deneoformans (strain B-3501A) (Cryptococcus neoformans var. neoformans serotype D): LIA1 (P0CN11)
- Cryptococcus deneoformans (strain JEC21 / ATCC MYA-565) (Cryptococcus neoformans var. neoformans serotype D): LIA1 (P0CN10)
- Danio rerio (Zebrafish) (Brachydanio rerio): dohh (Q7ZUX6)
- Debaryomyces hansenii (strain ATCC 36239 / CBS 767 / BCRC 21394 / JCM 1990 / NBRC 0083 / IGC 2968) (Yeast) (Torulaspora hansenii): LIA1 (Q6BKA6)
- Dictyostelium discoideum (Social amoeba): dohh-1 (Q556G4)
- Drosophila melanogaster (Fruit fly): nero (Q9V9U4)
- Drosophila pseudoobscura pseudoobscura (Fruit fly): nero (Q297S2)
- Encephalitozoon cuniculi (strain GB-M1) (Microsporidian parasite): LIA1 (Q8SV71)
- Eremothecium gossypii (strain ATCC 10895 / CBS 109.51 / FGSC 9923 / NRRL Y-1056) (Yeast) (Ashbya gossypii): LIA1 (Q752Z8)
- Gallus gallus (Chicken): DOHH (Q5ZIP3)
- Gibberella zeae (strain ATCC MYA-4620 / CBS 123657 / FGSC 9075 / NRRL 31084 / PH-1) (Wheat head blight fungus) (Fusarium graminearum): LIA1 (Q4HZ35)
- Homo sapiens (Human): DOHH (Q9BU89)
- Kluyveromyces lactis (strain ATCC 8585 / CBS 2359 / DSM 70799 / NBRC 1267 / NRRL Y-1140 / WM37) (Yeast) (Candida sphaerica): LIA1 (Q6CV81)
- Leishmania donovani: DOHH (D9IFD5)
- Lentinula edodes (Shiitake mushroom) (Lentinus edodes): LIA1 (Q96WP5)
- Mus musculus (Mouse): Dohh (Q99LN9)
- Mycosarcoma maydis (Corn smut fungus) (Ustilago maydis): LIA1 (Q4PHU4)
- Neurospora crassa (strain ATCC 24698 / 74-OR23-1A / CBS 708.71 / DSM 1257 / FGSC 987): lia1 (Q7S891)
- Oryza sativa subsp. japonica (Rice): Os12g0163300 (Q2QXB3), Os12g0626100 (Q2QLW3)
- Parastagonospora nodorum (strain SN15 / ATCC MYA-4574 / FGSC 10173) (Glume blotch fungus) (Phaeosphaeria nodorum): LIA1 (Q0UHL8)
- Plasmodium vivax (strain Salvador I): dohh (A5JZ19)
- Rattus norvegicus (Rat): Dohh (Q5PPJ4)
- Saccharomyces cerevisiae (strain ATCC 204508 / S288c) (Baker's yeast): LIA1 (P47120)
- Schizosaccharomyces pombe (strain 972 / ATCC 24843) (Fission yeast): lia1 (Q9P6K9)
- Xenopus laevis (African clawed frog): dohh (Q66KT3)
- Yarrowia lipolytica (strain CLIB 122 / E 150) (Yeast) (Candida lipolytica): LIA1 (Q6CHJ7)

This is EC 1.14.99.29, deoxyhypusine monooxygenase.
Other names: deoxyhypusine dioxygenase; deoxyhypusine hydroxylase; DOHH
Class: Oxidoreductases (EC 1.-.-.-) > Acting on paired donors, with incorporation or reduction of molecular oxygen. The oxygen incorporated need not be derived from O2 (EC 1.14.-.-) > Miscellaneous (EC 1.14.99.-)
Comments:
- Catalyzes the final step in the formation of the amino acid hypusine in eukaryotic initiation factor 5A (eIF-5A) (formerly eIF-4D).
